Adenosine
Bos taurus, Comparative Toxicogenomics Database, MeSH D000241

Adenosine results in decreased expression of mRNA:
- ADCY10 (PMID 15117409)

Interactions in context:
- Adenosine Diphosphate analog inhibits the reaction [NT5E protein results in increased chemical synthesis of Adenosine] (PMID 18404487)
- NT5E protein results in increased chemical synthesis of Adenosine (PMID 18404487)

Effects on cell and tissue processes:
- Adenosine results in increased apoptotic DNA fragmentation, in Pulmonary Artery, Endothelial Cells, Cells, Cultured (PMID 9277463)
- Adenosine results in increased apoptotic process, in Pulmonary Artery, Endothelial Cells, Cells, Cultured (PMID 9277463)
